# methane monooxygenase component A alpha chain
KEGG ortholog K16157
Symbol: mmoX
EC: 1.14.13.25

Reactions catalysed
Methane + Oxygen + NADH + H+ <=> Methanol + NAD+ + H2O (R01142)

Pathways
Methane metabolism (map00680)
Metabolic pathways (map01100)
Microbial metabolism in diverse environments (map01120)
Carbon metabolism (map01200)
Degradation of aromatic compounds (map01220)

Modules
Methane oxidation, methanotroph, methane => formaldehyde (M00174)

Functional classification
Enzymes > 1. Oxidoreductases > 1.14  Acting on paired donors, with incorporation or reduction of molecular oxygen > 1.14.13  With NADH or NADPH as one donor, and incorporation of one atom of oxygen into the other donor > 1.14.13.25  methane monooxygenase (soluble)

Cross-references
RN: R01142
GO: 0015049

References
Stainthorpe AC et al. The methane monooxygenase gene cluster of Methylococcus capsulatus (Bath). Gene 91:27-34 (1990) PMID:2205538
Murrell JC et al. Molecular biology and regulation of methane monooxygenase. Arch Microbiol 173:325-32 (2000) doi:10.1007/s002030000158
